snrkb (ZFIN:ZDB-GENE-040426-1724)
GO-CAM causal activity model. Organism: Danio rerio.

Annotated activities:
- snrkb acts causally upstream of or within hemangioblast cell differentiation [PMID 18723694]
- snrkb acts causally upstream of or within protein phosphorylation [PMID 18723694]
- snrkb has protein serine/threonine kinase activity [PMID 18723694]